# hsa-miR-6747-5p

Organism: Homo sapiens
Source: miRTarBase
Content: experimentally tested microRNA to target interactions; genes are those of the organism named

Repressed targets with strong evidence (1):
- GREM1 (gremlin 1, DAN family BMP antagonist): Luciferase reporter assay; PMID 32597574

Weak evidence from HITS-CLIP, PMID 19536157 (2):
- ELN (elastin)
- FXN (frataxin)

Weak evidence from HITS-CLIP, PMID 23313552 (3):
- NPR1 (natriuretic peptide receptor 1)
- APOL6 (apolipoprotein L6)
- ATXN2 (ataxin 2)

Weak evidence from HITS-CLIP, PMID 23706177 (1):
DBT

Weak evidence from HITS-CLIP, PMID 23824327 (7):
GRK3, CRLF1, LRTOMT, ZDHHC20, TXNL4B, RIF1, CACUL1

Weak evidence from HITS-CLIP, PMID 24906430 (11):
BDH1, CDK15, FAM117B, GLI2, KCNQ5, LPP, MAPK10, MARCHF4, ONECUT3, PYGO1, SPRY4

Weak evidence from HITS-CLIP, PMID 27418678 (2):
- MAF (MAF bZIP transcription factor)
- MYO5A (myosin VA)

Weak evidence from HITS-CLIP, PMID 28735896 (1):
SLC66A2

Weak evidence from PAR-CLIP, PMID 20371350 (5):
KANSL1L, TGOLN2, TOB2, GRIN2D, YKT6

Weak evidence from PAR-CLIP, PMID 21572407 (2):
ADM MARCHF9

Weak evidence from PAR-CLIP, PMID 22012620 (1):
- NUP93 (nucleoporin 93)

Weak evidence from PAR-CLIP, PMID 23446348 (7):
- DNAJC8 (DnaJ heat shock protein family (Hsp40) member C8)
- GLRX (glutaredoxin)
- H2AC21 (H2A clustered histone 21)
- H3-4 (H3.4 histone, cluster member)
- LEAP2 (liver enriched antimicrobial peptide 2)
- SETBP1 (SET binding protein 1)
- ZNF321P (zinc finger protein 321, pseudogene)

Weak evidence from PAR-CLIP, PMID 23592263 (38):
- UBTF (upstream binding transcription factor)
- CSTF2 (cleavage stimulation factor subunit 2)
- HDGF (heparin binding growth factor)
- TMED10 (transmembrane p24 trafficking protein 10)
- IL2RB (interleukin 2 receptor subunit beta)
- KLHDC8A (kelch domain containing 8A)
- COX10 (cytochrome c oxidase assembly factor heme A:farnesyltransferase COX10)
- RICTOR (RPTOR independent companion of MTOR complex 2)
- UCK1 (uridine-cytidine kinase 1)
- EPN1 (epsin 1)
- MYL9 (myosin light chain 9)
- PRRC2B (proline rich coiled-coil 2B)
- VANGL1 (VANGL planar cell polarity protein 1)
- UQCRH (ubiquinol-cytochrome c reductase hinge protein)
- BCL3 (BCL3 transcription coactivator)
- CABP4 (calcium binding protein 4)
- SPATA6 (spermatogenesis associated 6)
- TRIM28 (tripartite motif containing 28)
- TIMCC (TIM double twin CX3C motif chaperone)
- MAX (MYC associated transcriptional regulator X)
- ZBTB7A (zinc finger and BTB domain containing 7A)
- ASB6 (ankyrin repeat and SOCS box containing 6)
- SETD5 (SET domain containing 5)
- MID1IP1 (MID1 interacting protein 1)
- CYP2W1 (cytochrome P450 family 2 subfamily W member 1)
- FXR2 (FMR1 autosomal homolog 2)
- SETD1B (SET domain containing 1B, histone lysine methyltransferase)
- NAA50 (N-alpha-acetyltransferase 50, NatE catalytic subunit)
- DDX39B (DExD-box helicase 39B)
- ANK1 (ankyrin 1)
- MUC17 (mucin 17, cell surface associated)
- TMEM43 (transmembrane protein 43)
- CDH6 (cadherin 6)
- SEC22C (SEC22 homolog C, vesicle trafficking protein)
- FOXRED2 (FAD dependent oxidoreductase domain containing 2)
- BMP2 (bone morphogenetic protein 2)
- CYP11A1 (cytochrome P450 family 11 subfamily A member 1)
- MDM4 (MDM4 regulator of p53)

Weak evidence from PAR-CLIP, PMID 24398324 (4):
- NCOA3 (nuclear receptor coactivator 3)
- PLCG2 (phospholipase C gamma 2)
- USH1G (USH1 protein network component sans)
- ZNF385A (zinc finger protein 385A)

Weak evidence from PAR-CLIP, PMID 26701625 (29):
ARHGDIA, ARL2, C8orf82, CAMTA2, CBX6, CCND1, CHERP, COL1A1, DUS2, EFNB1, ESS2, FBRS, FBXL18, GINS3, IP6K1, LMNB2, MLLT1, MLX, MPP2, NACC1, PABPN1, PLEKHM1, PPP1R9B, R3HDM4, RPS6KA4,
SCAMP4, SELENON, TCF3, TOR2A

Weak evidence from PAR-CLIP, PMID 27292025 (3):
- PPIA (peptidylprolyl isomerase A)
- RAB5C (RAB5C, member RAS oncogene family)
- RHOB (ras homolog family member B)
